Pathway figure: Fistein Suppresses Human Osteosarcoma U-2 OS Cell Migration and Invasion via Affecting FAK, uPA and NF-ĸB Signaling Pathway In Vitro
Paper: Fistein Suppresses Human Osteosarcoma U-2 OS Cell Migration and Invasion via Affecting FAK, uPA and NF-ĸB Signaling Pathway In Vitro. JR-KAI CHEN, et al. In Vivo. 2019 May-Jun;33(3):801-810. PMC6559886, Figure 5
Text mining of the figure suggests these Homo sapiens genes: EGFR, GRB2, CTNNB1, RHOA

Caption: . The possible signaling pathways involved in fisetin-induced inhibition of migration and invasion in U-2 OS cells in vitro.
